Text mining of the figure suggests these Homo sapiens genes: PTEN, NOTCH2, MIR1257, EZH2

Caption: 1.A brief summary of circRNA and LncRNA regulation of signaling pathways during M. tuberculosis infection. Hsa_circ_101128 may be involved in the pathogenesis of active TB by negatively regulating let-7a and may be involved in the MAPK and PI3K-AKT pathways. Hsa_circ_001937 potential miRNA target is miR-26b, which participate in the inflammatory response by modulating the NF-κB pathway by targeting PTEN. CircAGFG1 can enhance autophagy is achieved by targeting miRNA1257 to regulate Notch signal in the macrophages infected by M. tuberculosis. 2.Models involving lncRNAs that target the host immune system of M. tuberculosis. M. tuberculosis infection leads to upregulation of lncRNA-CD244 in CD8+ T cells, which interacts with chromatin modifying enzyme EZH2, and lncRNA-CD244 acts as an epigenetic regulator of IFN-γ and TNF-α in CD8+ T cells and suppresses their expression to modulate the TB immune response of CD8+ T cells. Direct stimulatory modification; Direct inhibitory modification; Tentative stimulatory modification; Tentative inhibitory modification.
Paper: The Roles of Host Noncoding RNAs in Mycobacterium tuberculosis Infection. Li Wei, et al. Front Immunol. 2021;12:664787. PMC8170620, F4
Pathway figure: Roles of Host Noncoding RNAs in Mycobacterium tuberculosis Infection
